Regulated entity: EPHA7
Type: protein
Organism: Homo sapiens
Identifier: Q15375
Protein name: Ephrin type-A receptor 7

Curated causal relations that act on it:
EFNA1 (Ephrin-A1) up-regulates EPHA7 by binding.
  Evidence (PMID 9576626; Homo sapiens): The best known function is their role in the guidance of migration of axons and cells in the nervous system through repulsive interactions

EFNA2 (Ephrin-A2) up-regulates EPHA7 by binding.
  Evidence (PMID 9330863; Homo sapiens): The activation of eph receptors by their ligands, which are membrane-anchored molecules, involves a cell-cell recognition event that often causes cell repulsion.

EFNA3 (Ephrin-A3) up-regulates EPHA7 by binding.
  Evidence (PMID 9330863; Homo sapiens): The activation of eph receptors by their ligands, which are membrane-anchored molecules, involves a cell-cell recognition event that often causes cell repulsion

HOXA13 (Homeobox protein Hox-A13) increases the expression of EPHA7 by transcriptional regulation.
  Evidence (PMID 21829694; Mus musculus, NG-108-15 cell): Analysis of normalized luciferase expression confirmed that wt HOXA13 regulates gene expression through the EphA7 cis-regulatory DNA element
  Evidence (PMID 16314414; Homo sapiens): We show that hoxd13 andhoxa13activate transcription from the epha7 promoter and that a mutation of thehoxa13/hoxd13 binding site was sufficient to abolish activation.

HOXD13 (Homeobox protein Hox-D13) increases the expression of EPHA7 by transcriptional regulation (indirect).
  Evidence (PMID 16314414; Homo sapiens): We show that hoxd13 andhoxa13activate transcription from the epha7 promoter and that a mutation of thehoxa13/hoxd13 binding site was sufficient to abolish activation.

TOP2B (DNA topoisomerase 2-beta) increases the expression of EPHA7 by transcriptional regulation (indirect).
  Evidence (PMID 24463367; Homo sapiens): While Top2a is essential in proliferating cells and has been linked to DNA replication and chromosome condensation/segregation, Top2b has been clearly indicated in regulating gene expression (e.g. Reln, Dab1, Catna2, Cdh13, Sst, Pbx3, and Epha7) during brain development

GSC (Homeobox protein goosecoid) represses the expression of EPHA7 by transcriptional regulation.
  Evidence (PMID 9417125; Mus musculus, P-19 cell): We demonstrate that Goosecoid can act as a repressor of its own promoter activity in transient co-transfection experiments in mouse P19 cells and in Xenopus embryos. Autorepression depends on the presence of the homeodomain and is mediated through the prd element more proximal to the transcriptional start site.